MNXR102961: Phospholipid: diacylglycerol acyltransferase (18:1(9Z))

Reaction: 1,2-Diacyl-sn-glycerol (1,2-di-(9Z)-octadecenoyl, 18:1(9Z)/18:1(9Z)) + 1-octadecanoyl,2-(9Z)-octadecenoyl-sn-glycerol 3-phosphate = Triacylglycerol (18:1(9Z)/18:1(9Z)/18:1(9Z)) + 1-octadecanoyl-sn-glycero-3-phosphate
Not balanced or not checked.
Compounds:
- 1,2-Diacyl-sn-glycerol (1,2-di-(9Z)-octadecenoyl, 18:1(9Z)/18:1(9Z)) (MNXM145565; biggM:12dgr1819Z1819Z)
- 1-octadecanoyl,2-(9Z)-octadecenoyl-sn-glycerol 3-phosphate (MNXM145678; biggM:pa1801819Z)
- Triacylglycerol (18:1(9Z)/18:1(9Z)/18:1(9Z)) (MNXM145932; biggM:tag1819Z1819Z1819Z)
- 1-octadecanoyl-sn-glycero-3-phosphate (MNXM734212; chebi:74565), C21H41O7P, charge -2, SMILES CCCCCCCCCCCCCCCCCC(=O)OC[C@@H](O)COP(=O)([O-])[O-]

The same reaction in each source database:
- BiGG PLDAGAT1819Z1819Z1819Z2 (Phospholipid: diacylglycerol acyltransferase (18:1(9Z))): 1-octadecanoyl-sn-glycerol 3-phosphate + Triacylglycerol (18:1(9Z)/18:1(9Z)/18:1(9Z)) = 1,2-Diacyl-sn-glycerol (1,2-di-(9Z)-octadecenoyl, 18:1(9Z)/18:1(9Z)) + 1-octadecanoyl,2-(9Z)-octadecenoyl-sn-glycerol 3-phosphate
- ModelSEED rxn35081 (phospholipid: diacylglycerol acyltransferase (18:1(9Z)); R_PLDAGAT1819Z1819Z1819Z2): 1,2-Diacyl-sn-glycerol (1,2-di-(9Z)-octadecenoyl, 18:1(9Z)/18:1(9Z)) + 1-octadecanoyl,2-(9Z)-octadecenoyl-sn-glycerol 3-phosphate = 1-octadecanoyl-sn-glycerol 3-phosphate + Triacylglycerol (18:1(9Z)/18:1(9Z)/18:1(9Z))
